(+)-Pinoresinol (cpd12716) in ModelSEED biochemistry

formula C20H22O6, charge 0, mass 0.0; SMILES COc1cc([C@H]2OC[C@H]3[C@@H]2CO[C@@H]3c2ccc(O)c(OC)c2)ccc1O; InChIKey HGXBRUKMWQGOIE-AFHBHXEDSA-N

Synonyms: (7alpha,7'alpha,8alpha,8'alpha)-3,3'-dimethoxy-7,9':7',9-diepoxylignane-4,4'-diol; 4,4'-(1S,3aR,4S,6aR)-tetrahydro-1H,3H-furo[3,4-c]furan-1,4-diylbis(2-methoxyphenol); pinoresinol

KEGG C05366; MetaCyc CPD-8905; ChEBI 40

Formed in:
- O2 + 2 H+ + 2 Coniferol => 2 H2O + (+)-Pinoresinol (rxn25062, EC 1.10.3.-)
- NADP + (+)-lariciresinol <=> NADPH + H+ + (+)-Pinoresinol (rxn25063, EC 1.23.1.-, 1.23.1.1)
- 2 coniferyl alcohol radical <=> (+)-Pinoresinol (rxn45191)
Consumed in:
- NADPH + H+ + (+)-Pinoresinol <=> NADP + Lariciresinol (rxn22914, EC 1.23.1.1, 1.3.1.-)
- (+)-Pinoresinol <=> Pinoresinol (rxn25067)
- NADPH + O2 + H+ + (+)-Pinoresinol => 2 H2O + NADP + (+)-piperitol (rxn25077, EC 1.14.13.-)
- O2 + (+)-Pinoresinol + Reduced flavin <=> 2 H2O + H+ + Flavin + (+)-piperitol (rxn41588, EC 1.14.19.74)
- H2O + (+)-Pinoresinol + Acceptor <=> Donor-H2 + (+)-6-hydroxypinoresinol (rxn42641)
- O2 + (+)-Pinoresinol + reduced [NADPH--hemoprotein reductase] <=> 2 H2O + H+ + (+)-piperitol + oxidized [NADPH--hemoprotein reductase] (rxn54156)
- H2O + 2 Oxidized azurin + (+)-Pinoresinol <=> 2 H+ + 2 Reduced azurin + (+)-6-hydroxypinoresinol (rxn55771)
- H2O + (+)-Pinoresinol + 2 Oxidized-Azurins <=> 2 H+ + 2 Reduced-Azurins + (+)-6-hydroxypinoresinol (rxn59546)
- 2 D-Glucose + (+)-Pinoresinol => 2 H2O + (+)-pinoresinol diglucoside (rxn59623)